Pathway figure: Therapeutic inhibition of miR-214 in ulcerative colitis
Paper: MicroRNAs in mucosal inflammation. Viola Neudecker, et al. J Mol Med (Berl). ;95(9):935-949. PMC5828032, F5

Caption: Therapeutic inhibition of miR-214 in ulcerative colitis. During intestinal injury miR-214 is induced by IL-6 induced signal transducer and activator of transcription 3 (STAT3) (left side of the dotted line). Elevated miR-214 levels inhibit PDLIM2 (PDZ and LIM domain-containing protein) and PTEN (phosphatase and tensin homolog) representing direct miR-214 target genes. Inhibition of PDLIM2 and PTEN allow for phosphorylation of AKT (also protein kinase B, PKB), and finally activation of NF-κB. This pro-inflammatory pathway is triggered by a positive feedback loop aggravating and driving inflammation. Blocking miR-214 (right side of the dotted line) can break this feedback loop. Elevated PDLIM2 and PTEN level prevent phosphorylation of AKT, and consequently impede activation of NF-κB. In experimental colitis this therapeutic inhibition of miR-214 resulted in a lesser degree of severity of disease and reduced tumor growth in experimental colitis-associated cancer (CAC) []
